TANK-binding kinase 1-binding protein
KEGG ortholog K12652
Symbol: TBKBP1

Pathways
* RIG-I-like receptor signaling pathway (map04622)

Genes in model organisms
* Homo sapiens (human): TBKBP1
* Mus musculus (house mouse): Tbkbp1
* Rattus norvegicus (rat): Tbkbp1

References
* Ryzhakov G and Randow F. SINTBAD, a novel component of innate antiviral immunity, shares a TBK1-binding domain with NAP1 and TANK. EMBO J 26:3180-90 (2007) doi:10.1038/sj.emboj.7601743
